Participants:
- taurocholate: CHEBI:36257; formula C26H44NO7S, charge -1; SMILES C[C@H](CCC(=O)NCCS(=O)(=O)[O-])[C@H]1CC[C@H]2[C@@H]3[C@H](O)C[C@@H]4C[C@H](O)CC[C@]4(C)[C@H]3C[C@H](O)[C@]12C
- L-phenylalanine [L-phenylalanine zwitterion]: CHEBI:58095; formula C9H11NO2, charge 0; SMILES [NH3+][C@@H](Cc1ccccc1)C(=O)[O-]
- L-phenylalanocholate: CHEBI:229714; formula C33H48NO6, charge -1; SMILES C[C@H](CCC(=O)N[C@@H](Cc1ccccc1)C(=O)[O-])[C@H]1CC[C@H]2[C@@H]3[C@H](O)C[C@@H]4C[C@H](O)CC[C@]4(C)[C@H]3C[C@H](O)[C@]12C
- taurine [taurine zwitterion]: CHEBI:507393; formula C2H7NO3S, charge 0; SMILES [NH3+]CCS(=O)(=O)[O-]
Reaction SMILES (left to right): [H][C@@]12C[C@H](O)CC[C@]1(C)[C@@]1([H])C[C@H](O)[C@@]3(C)[C@@]([H])(CC[C@]3([H])[C@H](C)CCC(=O)NCCS(=O)(=O)[O-])[C@]1([H])[C@H](O)C2.[NH3+][C@@H](CC1=CC=CC=C1)C(=O)[O-]>>[H][C@@]12C[C@H](O)CC[C@]1(C)[C@@]1([H])C[C@H](O)[C@@]3(C)[C@@]([H])(CC[C@]3([H])[C@H](C)CCC(=O)N[C@@H](CC3=CC=CC=C3)C(=O)[O-])[C@]1([H])[C@H](O)C2.[NH3+]CCS(=O)(=O)[O-]
Status: approved, chemically balanced.

Enzymes curated in Swiss-Prot (1 proteins, 1 organisms):
- Clostridium perfringens (strain 13 / Type A): cbh, Bile salt hydrolase/transferase (P54965; physiological direction left-to-right; experimental; PMID:38326608)

Literature: PMID:38326608

These participants make up RHEA:79127: taurocholate + L-phenylalanine = L-phenylalanocholate + taurine
Specific form of: an L-alpha-amino acid + taurocholate = an N-choloyl-L-alpha-amino acid + taurine (RHEA:79091)
